Pathway figure: Plant Fatty Acyl Reductases
Paper: The Plant Fatty Acyl Reductases. Xuanhao Zhang, et al. Int J Mol Sci. 2022 Dec;23(24):16156. PMC9783961, F3
Candidate Homo sapiens genes, from OCR of the figure and alias matching: FAS, FASN, BBS9, FANCE, ELOVL6, POLR3A, NDUFAB1, CPAT1

Caption: Pathways of FARs involved in lipid metabolism in the plant kingdom. (A) ER-Localized FARs are involved in the accumulation of cuticular waxes. The biosynthesis of waxes begins with C16 or C18 de novo fatty acid synthesis in the plastid. Then, utilizing C16 and C18 acyl-CoAs as substrates, the fatty acid elongase (FAE) complex performs a reiterative cycle to synthesize saturated VLCFAs. These VLCFAs are further modified into primary alcohols and wax esters. (B) Plasmid-Localized FARs are involved in sporopollenin biosynthesis. Acyl-ACPs synthesized de novo in the plastid are reduced by FAR to produce fatty alcohols. This product could then be exported to the anther locule by an unknown mechanism where it polymerizes at the surface of the microspore. (C) ER-Localized FARs are involved in the suberin and suberin-associated wax production. De novo fatty acid synthesis occurs in the plastid. Fatty acyl elongation occurs via the FAE complex producing VLCFAs. FARs catalyze acyl reduction to produce suberin monomer primary alcohols and α, ω-diols. Coumaric, caffeic, and ferulic acids produced by the phenylpropanoid pathway are linked to fatty alcohols by BAHD-type acyltransferases to produce alkyl hydroxycinnamates (AHCs). Abbreviations: PM, plasma membrane; CW, cell wall.
